cardamonin
Homo sapiens, Comparative Toxicogenomics Database, MeSH C436747

Cardamonin results in increased cleavage of protein:
- CASP3, PARP1 (PMID 37268255)

Effects on cell and tissue processes:
- cardamonin results in increased cell death, in Hepatic Stellate Cells, Cell Line, Transformed (PMID 26201061)
- cardamonin results in decreased cell population proliferation, in Hepatic Stellate Cells, Cell Line, Transformed (PMID 26201061)
- benzyloxycarbonylvalyl-alanyl-aspartyl fluoromethyl ketone inhibits the reaction [cardamonin results in decreased cellular metabolic process], in Neurons, Cell Line, Tumor (PMID 37268255)
- cardamonin results in decreased cellular metabolic process, in Neurons, Cell Line, Tumor (PMID 37268255)
- cardamonin results in increased negative regulation of mitotic cell cycle, in Hepatic Stellate Cells, Cell Line, Transformed (PMID 26201061)
- cardamonin affects regulation of mitochondrial membrane potential, in Neurons, Cell Line, Tumor, Mitochondria (PMID 37268255)
- cardamonin results in increased release of cytochrome c from mitochondria, in Hepatic Stellate Cells, Cell Line, Transformed (PMID 26201061)
